CBLL1 (Cas-Br-M (murine) ecotropic retroviral transforming sequence-like 1)
Signalling relations curated in SPIKE. Organism: Homo sapiens.

Interacts with: YWHAZ [PMID 15161933]